Other reactions (part 21 of 36)

ModelSEED model template for human. Each reaction is followed by the functional roles that bring it into a model.

H+ + L-Serylglycine + 5-methylthiopentylhydroximate => H2O + 5-methylthiopentylhydroximoyl-cysteinylglycine (rxn21828; gapfilling)
H+ + L-Serylglycine + 6-methylthiohexylhydroximate => H2O + 6-methylthiohexylhydroximoyl-cysteinylglycine (rxn21830; gapfilling)
H+ + L-Serylglycine + 7-methylthioheptylhydroximate => H2O + 7-methylthioheptylhydroximoyl-cysteinylglycine (rxn21831; gapfilling)
H+ + L-Serylglycine + 8-methylthiooctylhydroximate => H2O + 8-methylthiooctylhydroximoyl-cysteinylglycine (rxn21832; gapfilling)
H+ + L-Serylglycine + 9-methylthiononylhydroximate => H2O + 9-methylthiononylhydroximoyl-cysteinylglycine (rxn21833; gapfilling)
CPD-12378 <=> Eumelanin (rxn21834; gapfilling)
Sinapoyl-CoA + 3-hydroxypropyl-glucosinolate => CoA + 3-sinapoyloxypropylglucosinolate (rxn21835; gapfilling)
L-Cysteine + Dopamine quinone <=> 5-S-cysteinyl dopamine (rxn21836; gapfilling)
Benzoyl-CoA + 4-hydroxybutylglucosinolate => CoA + 4-benzoyloxybutylglucosinolate (rxn21837; gapfilling)
Benzoyl-CoA + 2-hydroxy-3-butenylglucosinolate => CoA + 2-benzoyloxy-3-butenylglucosinolate (rxn21838; gapfilling)
Sinapoyl-CoA + 4-hydroxybutylglucosinolate => CoA + 4-sinapoyloxybutylglucosinolate (rxn21839; gapfilling)
Sinapoyl-CoA + 2-hydroxy-3-butenylglucosinolate => CoA + 2-sinapoyloxy-3-butenylglucosinolate (rxn21840; gapfilling)
H+ + 5-Guanidino-3-methyl-2-oxopentanoate + Aminated-Amine-Donors <=> 3-methylarginine + Deaminated-Amine-Donors (rxn21841; gapfilling)
3 Isopentenyldiphosphate + Geranylgeranyl diphosphate => 3 PPi + all-trans-Heptaprenyl diphosphate (rxn21842; gapfilling)
delta4,5-unsaturated trigalacturonate => 4-(4-Deoxy-alpha-D-gluc-4-enuronosyl)-D-galacturonate + 5-keto-4-deoxyuronate (rxn21845; gapfilling)
Phloretin + UDP-GLUCOSE <=> UDP + H+ + Phlorizin (rxn21848; gapfilling)
NADPH + H+ + 3alpha,12alpha-Dihydroxy-7-oxo-5beta-cholanate <=> NADP + Ursocholate (rxn21853; gapfilling)
NADH + H+ + 3-dehydrocholate <=> NAD + isocholate (rxn21855; gapfilling)
Malonyl-acyl-carrierprotein- + Malonyl-CoA methyl ester <=> CoA + CO2 + 3-Ketoglutaryl-ACP-methyl-ester (rxn21856; gapfilling)
NADPH + H+ + 3-Ketoglutaryl-ACP-methyl-ester <=> NADP + 3-Hydroxyglutaryl-ACP-methyl-ester (rxn21857; gapfilling)
3-Hydroxyglutaryl-ACP-methyl-ester <=> H2O + Enoylglutaryl-ACP-methyl-esters (rxn21858; gapfilling)
NADPH + H+ + Enoylglutaryl-ACP-methyl-esters <=> NADP + Glutaryl-ACP-methyl-esters (rxn21859; gapfilling)
Malonyl-acyl-carrierprotein- + Glutaryl-ACP-methyl-esters <=> CO2 + ACP + 3-Ketopimeloyl-ACP-methyl-esters (rxn21860; gapfilling)
NADPH + H+ + 3-Ketopimeloyl-ACP-methyl-esters <=> NADP + 3-hydroxypimeloyl-ACP-methyl-esters (rxn21861; gapfilling)
3-hydroxypimeloyl-ACP-methyl-esters <=> H2O + Enoylpimeloyl-ACP-methyl-esters (rxn21862; gapfilling)
NADPH + H+ + Enoylpimeloyl-ACP-methyl-esters <=> NADP + Pimelyl-[acyl-carrier protein] methyl ester (rxn21863; gapfilling)
9 Isopentenyldiphosphate + (2Z,6E)-Farnesyl diphosphate => 9 PPi + (2Z,6Z,10Z,14Z,18Z,22Z,26Z,30Z,34Z,38Z,42E)-dodecaprenyl diphosphate (rxn21867; gapfilling)
7 Isopentenyldiphosphate + trans,trans,cis-Geranylgeranyl diphosphate => 7 PPi + tritrans,heptacis-Undecaprenyl diphosphate (rxn21868; gapfilling)
H2O + Pyruvate + Ubiquinones <=> CO2 + Acetate + Ubiquinols (rxn21874; gapfilling)
ATP + D-Fructose => ADP + H+ + beta-D-Fructose 6-phosphate (rxn21891; gapfilling)
PPi + UDP-GLUCOSE <=> UTP + H+ + Glucose-1-P (rxn21892; gapfilling)
NADH + O2 + Aniline => NAD + H+ + 4-Aminocatechol (rxn21894; gapfilling)
3 H+ + 4-Aminocatechol <=> NH3 + Catechol (rxn21897; gapfilling)
H2O + Phenethylamine + Acceptor <=> NH3 + H+ + alpha-Tolualdehyde + Donor-H2 (rxn21898; gapfilling)
O2 + H+ + 7-Methylxanthine + NADH-P-OR-NOP <=> H2O + Formaldehyde + XAN + NAD-P-OR-NOP (rxn21901; gapfilling)
2 PMSA <=> H2O + S-benzyl phenylmethanethiosulfinate (rxn21912; gapfilling)
PMSA <=> 2 H+ + (Z) phenylmethanethial S-oxide (rxn21913; gapfilling)
NADPH + O2 + 3-Dehydro-6-deoxoteasterone => H2O + NADP + H+ + 3-Dehydroteasterone (rxn21917; gapfilling)
NADP + O2 + H+ + 6-Deoxoteasterone => H2O + NADPH + Teasterone (rxn21918; gapfilling)
NADPH + O2 + H+ + Teasterone => H2O + NADP + 7-Oxateasterone (rxn21919; gapfilling)
H+ + Theophylline + Demethylated-methyl-acceptors <=> 3-Methylxanthine + Methylated-methyl-acceptors (rxn21925; gapfilling)
H+ + 3-Methylxanthine + Demethylated-methyl-acceptors <=> XAN + Methylated-methyl-acceptors (rxn21927; gapfilling)
1,3,7-Trimethyluric acid + Methylated-methyl-acceptors <=> H+ + 1,3,7,9-tetramethylurate + Demethylated-methyl-acceptors (rxn21931; gapfilling)
O(2),1,7,9-tetramethylurate => 1,3,7,9-tetramethylurate (rxn21933; gapfilling)
H+ + O(2),1,7,9-tetramethylurate + Demethylated-methyl-acceptors <=> O(2),1,9-trimethylurate + Methylated-methyl-acceptors (rxn21934; gapfilling)
3-phosphoadenylylsulfate + Dermatan-NacGal <=> Adenosine 3-5-bisphosphate + H+ + Dermatan-NAcGal-4-sulfates (rxn21939; gapfilling)
CDP + Donor-H2 <=> H2O + dCDP + Acceptor (rxn21940; gapfilling)
H2O + Heparan-NAc-Glc <=> Acetate + HEPARIN-GLUCOSAMINE (rxn21941; gapfilling)
3-phosphoadenylylsulfate + Heparan-sulfate-L-iduronate <=> Adenosine 3-5-bisphosphate + H+ + Heparan-sulfate-L-IdoA-2S (rxn21943; gapfilling)
3-phosphoadenylylsulfate + Heparan-sulfate-D-glucuronate <=> Adenosine 3-5-bisphosphate + H+ + Heparan-sulfate-GlcA2S (rxn21945; gapfilling)
3-phosphoadenylylsulfate + Chondroitin-D-glucuronates <=> Adenosine 3-5-bisphosphate + H+ + Chondroitin-sulfate-GlcA2S (rxn21947; gapfilling)
3-phosphoadenylylsulfate + DERMATAN-L-IDURONATE <=> Adenosine 3-5-bisphosphate + H+ + Dermatan-sulfate-L-IdoA2S (rxn21948; gapfilling)
3-phosphoadenylylsulfate + Heparan-sulfate-D-GlcNS <=> Adenosine 3-5-bisphosphate + H+ + Heparan-GlcN-6-N-bisulfate (rxn21949; gapfilling)
3-phosphoadenylylsulfate + Heparan-GlcN-6-N-bisulfate <=> Adenosine 3-5-bisphosphate + Heparan-Glc-N-3-6-trisulfate (rxn21951; gapfilling)
UDP-N-acetyl-D-galactosamine + GlcA-Gal-Gal-Xyl-Proteins <=> UDP + H+ + GalNAc-GlcA-Gal-Gal-Xyl-Proteins (rxn21953; gapfilling)
H2O + Dermatan-sulfate-L-IdoA2S <=> Sulfate + H+ + DERMATAN-L-IDURONATE (rxn21957; gapfilling)
H2O + Heparan-sulfate-GlcA2S <=> Sulfate + H+ + Heparan-sulfate-D-glucuronate (rxn21960; gapfilling)
S-Adenosyl-L-methionine + Farnesoic acid <=> S-Adenosyl-homocysteine + Methyl farnesoate (rxn21970; gapfilling)
ATP + L-Serine + Citrate => PPi + AMP + O-citryl-L-serine (rxn21985; gapfilling)
H+ + O-citryl-L-serine => CO2 + O-citryl-ethanolamine (rxn21986; gapfilling)
ATP + Citrate + Aminoethanol => PPi + AMP + O-citryl-ethanolamine (rxn21987; gapfilling)
ATP + L-2,4-Diaminobutyrate + O-citryl-ethanolamine => PPi + AMP + H+ + diaminobutyryl-citryl-ethanolamine (rxn21988; gapfilling)
ATP + 2-Oxoglutarate + diaminobutyryl-citryl-ethanolamine => PPi + AMP + H+ + alpha-ketoglutaryl-diaminobutyryl-citryl-ethanolamine (rxn21989; gapfilling)
ATP + 2-Oxoglutarate + diaminobutyryl-citryl-ethanolamine => PPi + AMP + H+ + diaminobutyryl-citryl-ethanolamino-alpha-ketoglutarate (rxn21990; gapfilling)
ATP + 2-Oxoglutarate + alpha-ketoglutaryl-diaminobutyryl-citryl-ethanolamine => PPi + AMP + H+ + achromobactin (rxn21991; gapfilling)
ATP + 2-Oxoglutarate + diaminobutyryl-citryl-ethanolamino-alpha-ketoglutarate => PPi + AMP + H+ + achromobactin (rxn21992; gapfilling)
UDP-N-acetylglucosamine + Hyaluronan-glucuronate-terminal <=> UDP + Hyaluronan-NAc-glucosaminide (rxn22002; gapfilling)
CTP + (2E,6E,10E)-geranylgeranyl monophosphate <=> CDP + Geranylgeranyl diphosphate (rxn22003; gapfilling)
2 H2O + 1-Pyrroline-5-carboxylate + NAD-P-OR-NOP <=> L-Glutamate + H+ + NADH-P-OR-NOP (rxn22005; gapfilling)
Inositol 3-phosphate + CDPDIACYLGLYCEROL <=> CMP + H+ + CPD-177 (rxn22011; gapfilling)
Rhodopin + Acceptor <=> 3,4-Dehydrorhodopin + Donor-H2 (rxn22018; gapfilling)
Rhodovibrin + Acceptor <=> Hydroxyspirilloxanthin + Donor-H2 (rxn22019; gapfilling)
O2 + 2-Ketospirilloxanthin + Reduced-ferredoxins => H2O + 2,2'-Diketospirilloxanthin + Oxidized-ferredoxins (rxn22021; gapfilling)
Indolebutyric acid + UDP-GLUCOSE => UDP + IBA-Glc (rxn22022; gapfilling)
SALC + UDP-GLUCOSE <=> UDP + H+ + 2-O-beta-glucopyranosylsalicylic acid (rxn22026; gapfilling)
SALC + UDP-GLUCOSE => UDP + 2-hydroxybenzoic acid glucose ester (rxn22028; gapfilling)
Benzoate + UDP-GLUCOSE => UDP + benzenecarboxylic acid beta-D-glucose ester (rxn22030; gapfilling)
GSH + 3-Indoleacetonitrile <=> 2 H+ + 2-amino-4-({1-[(carboxymethyl)carbamoyl]-2-{[cyano(1H-indol-3-yl)methyl]sulfanyl}ethyl}carbamoyl)butanoic acid (rxn22033; gapfilling)
NADPH + 2-amino-3-{[cyano(1H-indol-3-yl)methyl]sulfanyl}propanoic acid <=> NADP + 4 H+ + HCN + 2-(indole-3-yl)-4,5-dihydro-1,3-thiazole-4-carboxylic acid (rxn22036; gapfilling)
H2O + 3-Oxotetradecanoyl-CoA => CoA + H+ + 3-oxo-myristate (rxn22038; gapfilling)
H+ + 3-oxo-myristate => CO2 + 2-tridecanone (rxn22039; gapfilling)
Linoleate + cumene hydroperoxide => Vernolic acid + 1-hydroxycumene (rxn22040; gapfilling)
NADPH + O2 + H+ + 1-16:0-2-18:2-phosphatidylcholine => H2O + NADP + 1-palmitoyl-2-vernoloyl-phosphatidylcholine (rxn22041; gapfilling)
2 NADPH + 3 H+ + Malonyl-CoA + Linoleoyl-CoA => H2O + 2 NADP + CoA + CO2 + (11Z,14Z)-Icosadienoyl-CoA (rxn22043; gapfilling)
2 NADPH + 3 H+ + Malonyl-CoA + alpha-Linolenoyl-CoA => H2O + 2 NADP + CoA + CO2 + (11Z,14Z,17Z)-icosa-11,14,17-trienoyl-CoA (rxn22044; gapfilling)
O2 + (11Z,14Z)-Icosadienoyl-CoA + Donor-H2 <=> 2 H2O + Acceptor + (5Z,11Z,14Z)-icosa-5,11,14-trienoyl-CoA (rxn22045; gapfilling)
O2 + (11Z,14Z,17Z)-icosa-11,14,17-trienoyl-CoA + Donor-H2 <=> 2 H2O + Acceptor + (5Z,11Z,14Z,17Z)-icosa-5,11,14,17-tetraenoyl-CoA (rxn22046; gapfilling)
2-O-beta-glucopyranosylsalicylic acid => 2,5-dihydroxybenzoate 2-O-beta-D-glucoside (rxn22061; gapfilling)
Gentisate + UDP-GLUCOSE <=> UDP + H+ + 2,5-dihydroxybenzoate 5-O-beta-D-glucoside (rxn22062; gapfilling)
ACP + Long-Chain-Aldehydes + NAD-P-OR-NOP <=> H+ + Long-Chain-Acyl-ACPs + NADH-P-OR-NOP (rxn22064; gapfilling)
H+ + Glycerone + NADH-P-OR-NOP <=> Glycerol + NAD-P-OR-NOP (rxn22066; gapfilling)
ATP + Glycerol => ADP + H+ + Glycerol 2-phosphate (rxn22068; gapfilling)
CTP + H+ + Glycerol 2-phosphate <=> PPi + CDP-2-glycerol (rxn22069; gapfilling)
NAD + 5-chloro-5-deoxy-D-ribose <=> NADH + H+ + 5-chloro-5-deoxy-D-ribono-gamma-lactone (rxn22070; gapfilling)
H2O + 5-chloro-5-deoxy-D-ribono-gamma-lactone <=> H+ + 5-chloro-5-deoxy-D-ribonate (rxn22071; gapfilling)
Phosphate + 5-Deoxy-5-chloroadenosine <=> Adenine + 5'-CIRP (rxn22072; gapfilling)
H2O + 5'-CIRP <=> Phosphate + 5-chloro-5-deoxy-D-ribose (rxn22073; gapfilling)
5-chloro-5-deoxy-D-ribonate => H2O + 5-chloro-4-hydroxy-2-oxopentanoate (rxn22074; gapfilling)
CoA + 5-chloro-4-hydroxy-2-oxopentanoate + Oxidized-ferredoxins => CO2 + H+ + 4-chloro-3-hydroxybutyryl-CoA + Reduced-ferredoxins (rxn22075; gapfilling)
4-chloro-3-hydroxybutyryl-CoA <=> H2O + 4-chloro-crotonyl-CoA (rxn22076; gapfilling)
H+ + Prephenic acid => H2O + CO2 + 3-(cyclohexa-1,3-dien-1-yl)-2-oxopropanoate (rxn22079; gapfilling)
3-(cyclohexa-1,3-dien-1-yl)-2-oxopropanoate + Donor-H2 <=> Acceptor + 3-[(1S)-cyclohex-3-en-1-yl)]-2-oxopropanoate (rxn22080; gapfilling)
H+ + Aminated-Amine-Donors + 3-[(1S)-cyclohex-3-en-1-yl)]-2-oxopropanoate <=> L-3-cyclohex-2'-enylalanine + Deaminated-Amine-Donors (rxn22081; gapfilling)
Acetyl-CoA + chloroethylmalonyl-CoA + L-3-cyclohex-2'-enylalanine => 2 CoA + CO2 + H+ + Salinosporamide_A (rxn22082; gapfilling)
NADH + H+ + 2-oxo-3-hydroxy-propane-1-sulfonate <=> NAD + (R)-2,3-Dihydroxypropane-1-sulfonate (rxn22084; gapfilling)
(2R)-2-Hydroxy-2-methylbutanenitrile <=> HCN + MEK (rxn22087; gapfilling)
ETF-Oxidized + Saturated-Fatty-Acyl-CoA <=> D2-ENOYL-COA + ETF-Reduced (rxn22088; gapfilling)
CoA + salicylate-adenylate => AMP + H+ + 2-hydroxybenzoyl-CoA (rxn22090; gapfilling)
NADH + O2 + H+ + 2-hydroxybenzoyl-CoA => H2O + NAD + gentisyl-CoA (rxn22091; gapfilling)
H2O + gentisyl-CoA => CoA + H+ + Gentisate (rxn22092; gapfilling)
Phosphate + 5'-Deoxy-5'-fluoroadenosine <=> Adenine + 5-fluoro-5-deoxy-D-ribose-1-phosphate (rxn22093; gapfilling)
5-fluoro-5-deoxy-D-ribose-1-phosphate <=> (3R,4S)-5-fluoro-5-deoxy-d-ribulose-1-phosphate (rxn22094; gapfilling)
(3R,4S)-5-fluoro-5-deoxy-d-ribulose-1-phosphate <=> Glycerone-phosphate + Fluoroacetaldehyde (rxn22095; gapfilling)
O2 + SALC => H+ + 2-oxohepta--3,5-dienedioate (rxn22096; gapfilling)
CoA + H+ + Nbeta-acetylstreptothricin F => Acetyl-CoA + Streptothricin F (rxn22105; gapfilling)
S-Adenosyl-L-methionine + 2-methoxy-6-all trans-hexaprenyl-2-methoxy-1,4-benzoquinol => S-Adenosyl-homocysteine + H+ + 2-hexaprenyl-3-methyl-6-methoxy-1,4-benzoquinol (rxn22108; gapfilling)
S-Adenosyl-L-methionine + 2-methoxy-6-all trans-heptaprenyl-2-methoxy-1,4-benzoquinol => S-Adenosyl-homocysteine + H+ + 6-methoxy-3-methyl-2-all-trans-heptaprenyl-1,4-benzoquinol (rxn22109; gapfilling)
S-Adenosyl-L-methionine + 2-methoxy-6-all trans-decaprenyl-2-methoxy-1,4-benzoquinol => S-Adenosyl-homocysteine + H+ + 6-methoxy-3-methyl-2-all-trans-decaprenyl-1,4-benzoquinol (rxn22110; gapfilling)
S-Adenosyl-L-methionine + 2-methoxy-6-all trans-nonaprenyl-2-methoxy-1,4-benzoquinol => S-Adenosyl-homocysteine + H+ + 2-nonaprenyl-3-methyl-6-methoxy-1,4-benzoquinol (rxn22111; gapfilling)
UDPglucuronate + Cyanidin 3-O-glucoside <=> UDP + H+ + cyanidin 3-O-beta-(2-O-beta-D-glucuronosyl)-beta-D-glucoside (rxn22112; gapfilling)
S-Adenosyl-L-methionine + 3,4-dihydroxy-5-all-trans-octaprenylbenzoate <=> S-Adenosyl-homocysteine + H+ + 3-(3,7,11,15,19,23-octamethyltetracosa-2,6,10,14,18,22-hexaenyl) -4-hydroxy-5-methoxy-benzoic acid (rxn22114; gapfilling)
S-Adenosyl-L-methionine + 3,4-dihydroxy-5-all-trans-decaprenylbenzoate <=> S-Adenosyl-homocysteine + H+ + 3-(3,7,11,15,19,23-decamethyltetracosa-2,6,10,14,18,22-hexaenyl) -4-hydroxy-5-methoxy-benzoic acid (rxn22115; gapfilling)
S-Adenosyl-L-methionine + 3,4-dihydroxy-5-all-trans-nonaprenylbenzoate <=> S-Adenosyl-homocysteine + H+ + 3-(3,7,11,15,19,23-nonamethyltetracosa-2,6,10,14,18,22-hexaenyl) -4-hydroxy-5-methoxy-benzoic acid (rxn22116; gapfilling)
S-Adenosyl-L-methionine + 3,4-dihydroxy-5-all-trans-heptaprenylbenzoate <=> S-Adenosyl-homocysteine + H+ + 3-(3,7,11,15,19,23-heptamethyltetracosa-2,6,10,14,18,22-hexaenyl) -4-hydroxy-5-methoxy-benzoic acid (rxn22117; gapfilling)
S-Adenosyl-L-methionine + 2-heptaprenyl-3-methyl-5-hydroxy-6-methoxy-1,4-benzoquinol <=> S-Adenosyl-homocysteine + H+ + ubiquinol(7) (rxn22119; gapfilling)
S-Adenosyl-L-methionine + 3-demethylubiquinol-10 <=> S-Adenosyl-homocysteine + H+ + ubiquinol(10) (rxn22120; gapfilling)
2 (R)-3-Hydroxyacyl-[acyl-carrier protein] <=> 2 ACP + 3-3-HAAs (rxn22122; gapfilling)
dTDP-rhamnose + 3-3-HAAs <=> H+ + dTDP + Mono-Rhamnolipids (rxn22123; gapfilling)
dTDP-rhamnose + Mono-Rhamnolipids <=> H+ + dTDP + Di-Rhamnolipids (rxn22124; gapfilling)
NADPH + O2 + H+ + Farnesoic acid => H2O + NADP + Juvenile hormone III acid (rxn22125; gapfilling)
H2O + Farnesyldiphosphate => Phosphate + H+ + trans,trans-Farnesyl phosphate (rxn22130; gapfilling)
H2O + trans,trans-Farnesyl phosphate <=> Phosphate + 2-trans,6-trans-Farnesol (rxn22131; gapfilling)
Geranylgeranyl diphosphate <=> PPi + ent-Kaurene (rxn22132; gapfilling)
H2O + Geranylgeranyl diphosphate <=> PPi + Phyllocladan-16alpha-ol (rxn22133; gapfilling)
CoA + (R)-3-Hydroxyacyl-[acyl-carrier protein] <=> ACP + D-3-HYDROXYACYL-COA (rxn22134; gapfilling)
GDP-mannose + D-Glc-beta-(1,4)-Glc-alpha-1-diphosphoundecaprenol <=> GDP + H+ + D-Man-alpha-(1,3)-D-Glc-beta-(1,4)-Glc-alpha-1-diphosphoundecaprenol (rxn22135; gapfilling)
GDP-mannose + GlcA-beta-(1,2)-D-Man-alpha-(1,3)-D-Glc-beta-(1,4)-Glc-alpha-1-diphosphoundecaprenol <=> GDP + H+ + D-Man-beta-(1->4)-GlcA-beta-(1->2)-D-Man-alpha-(1->3)-D-Glc-beta-(1->4)-D-Glc-alpha-1-diphospho-ditrans,octacis-undecaprenol (rxn22136; gapfilling)
UDPglucuronate + D-Man-alpha-(1,3)-D-Glc-beta-(1,4)-Glc-alpha-1-diphosphoundecaprenol <=> UDP + H+ + GlcA-beta-(1,2)-D-Man-alpha-(1,3)-D-Glc-beta-(1,4)-Glc-alpha-1-diphosphoundecaprenol (rxn22137; gapfilling)
di-trans,poly-cis-Undecaprenyl phosphate + UDP-GLUCOSE <=> UMP + alpha-D-glucopyranosyl-diphosphoundecaprenol (rxn22138; gapfilling)
alpha-D-glucopyranosyl-diphosphoundecaprenol + UDP-GLUCOSE <=> UDP + H+ + D-Glc-beta-(1,4)-Glc-alpha-1-diphosphoundecaprenol (rxn22140; gapfilling)
Cl- + 2-chloro-6-(1H-pyrrol-3-yl)aniline <=> H+ + 3-chloro-4-(2-amino-3-chlorophenyl)pyrrole (rxn22142; gapfilling)
O2 + 3-chloro-4-(2-amino-3-chlorophenyl)pyrrole <=> 2 H+ + Pyrrolnitrin (rxn22143; gapfilling)
7-Chloro-L-tryptophan => CO2 + 2 H+ + 2-chloro-6-(1H-pyrrol-3-yl)aniline (rxn22144; gapfilling)
CoA => (R)-3-hydroxydecanoyl-CoA (rxn22145; gapfilling)
2 D-Man-beta-(1->4)-GlcA-beta-(1->2)-D-Man-alpha-(1->3)-D-Glc-beta-(1->4)-D-Glc-alpha-1-diphospho-ditrans,octacis-undecaprenol <=> H+ + xanthan dimer + all-trans-undecaprenyl diphosphate (rxn22147; gapfilling)
Acetyl-CoA + D-Man-beta-(1->4)-GlcA-beta-(1->2)-D-Man-alpha-(1->3)-D-Glc-beta-(1->4)-D-Glc-alpha-1-diphospho-ditrans,octacis-undecaprenol => CoA + D-Man-beta-(1,4)- GlcA-beta-(1,2)-6-O-acetyl-D-Man-alpha-(1,3)-D-Glc-beta-(1,4)-Glc-alpha-1-diphosphoundecaprenol (rxn22150; gapfilling)
Acetyl-CoA + D-Man-beta-(1,4)- GlcA-beta-(1,2)-6-O-acetyl-D-Man-alpha-(1,3)-D-Glc-beta-(1,4)-Glc-alpha-1-diphosphoundecaprenol => CoA + N-acetyl-D-Man-beta-(1,4)- GlcA-beta-(1,2)-N-acetyl-D-Man-alpha-(1,3)-D-Glc-beta-(1,4)-Glc-alpha-1-diphosphoundecaprenol (rxn22151; gapfilling)
Phosphoenolpyruvate + D-Man-beta-(1,4)- GlcA-beta-(1,2)-6-O-acetyl-D-Man-alpha-(1,3)-D-Glc-beta-(1,4)-Glc-alpha-1-diphosphoundecaprenol => Phosphate + 4,6-CH3(COO-)C-D-Man-beta-(1->4)-GlcA-beta-(1->2)-6-O-acetyl-D-Man-alpha-(1->3)-D-Glc-beta-(1->4)-D-Glc-alpha-1-diphospho-ditrans,octacis-undecaprenol (rxn22152; gapfilling)
GlcA-beta-(1,2)-D-Man-alpha-(1,3)-D-Glc-beta-(1,4)-Glc-alpha-1-diphosphoundecaprenol + UDP-GLUCOSE <=> UDP + H+ + Glc-alpha-(1,4)-GlcA-beta-(1,2)-D-Man-alpha-(1,3)-D-Glc-beta-(1,4)-Glc-alpha-1-diphosphoundecaprenol (rxn22154; gapfilling)
Glc-alpha-(1,4)-GlcA-beta-(1,2)-D-Man-alpha-(1,3)-D-Glc-beta-(1,4)-Glc-alpha-1-diphosphoundecaprenol + UDP-GLUCOSE <=> UDP + H+ + Glc-beta-(1,6)-Glc-alpha-(1,4)-GlcA-beta-(1,2)-D-Man-alpha-(1,3)-D-Glc-beta-(1,4)-Glc-alpha-1-diphosphoundecaprenol (rxn22156; gapfilling)
dTDP-rhamnose + Glc-beta-(1,6)-Glc-alpha-(1,4)-GlcA-beta-(1,2)-D-Man-alpha-(1,3)-D-Glc-beta-(1,4)-Glc-alpha-1-diphosphoundecaprenol <=> H+ + dTDP + L-Rha-beta-(1,6)-Glc-beta-(1,6)-Glc-alpha-(1,4)-GlcA-beta-(1,2)-D-Man-alpha-(1,3)-D-Glc-beta-(1,4)-Glc-alpha-1-diphosphoundecaprenol (rxn22158; gapfilling)
Acetyl-CoA + L-Rha-beta-(1,6)-Glc-beta-(1,6)-Glc-alpha-(1,4)-GlcA-beta-(1,2)-D-Man-alpha-(1,3)-D-Glc-beta-(1,4)-Glc-alpha-1-diphosphoundecaprenol => CoA + L-Rha-beta-(1,6)-Glc-beta-(1,6)-Glc-alpha-(1,4)-GlcA-beta-(1,2)-NAc-D-Man-alpha-(1,3)-D-Glc-beta-(1,4)-Glc-alpha-1-diphosphoundecaprenol (rxn22159; gapfilling)
Acetyl-CoA + L-Rha-beta-(1,6)-Glc-beta-(1,6)-Glc-alpha-(1,4)-GlcA-beta-(1,2)-NAc-D-Man-alpha-(1,3)-D-Glc-beta-(1,4)-Glc-alpha-1-diphosphoundecaprenol => CoA + L-Rha-beta-(1,6)-Glc-beta-(1,6)-Glc-alpha-(1,4)-GlcA-beta-(1,2)-NAc-D-Man-alpha-(1,3)-D-Glc-beta-(1,4)-Nac-Glc-alpha-1-diphosphoundecaprenol (rxn22160; gapfilling)
ATP + Acetate + Inactive-citramalate-lyases <=> PPi + AMP + Citramalate-lyases (rxn22161; gapfilling)
H2O2 + H+ + RH <=> H2O + Alcohols (rxn22165; gapfilling)
H+ + Hypochlorous acid + RH <=> H2O + Chlorides (rxn22166; gapfilling)
H+ + Alkyl-Hydro-Peroxides + RH <=> 2 Alcohols (rxn22167; gapfilling)
H2O2 + Fatty-Acids <=> H2O + 2-Or-3-Hydroxy-Fatty-Acids (rxn22169; gapfilling)
diterpene glycoside => diterpene glucoside (rxn22184; gapfilling)
S-Adenosyl-L-methionine + DMKH2-7 => S-Adenosyl-homocysteine + H+ + MKH2-7 (rxn22187; gapfilling)
Anthranilyl-CoA + 3-oxodecanoyl-acp => CoA + CO2 + ACP + 2-heptyl-4(1H)-quinolone (rxn22188; gapfilling)
NADH + O2 + 2 H+ + 2-heptyl-4(1H)-quinolone => H2O + NAD + 2-Heptyl-3-hydroxy-quinolone (rxn22189; gapfilling)
H2O + N-debenzoyl-(3'-RS)-2'-deoxytaxol <=> 2 H+ + 3'-N-Debenzoyltaxol (rxn22191; gapfilling)
Anthranilate + UDP-GLUCOSE => UDP + 1-O-beta-D-Glucopyranosyl anthranilate (rxn22192; gapfilling)
3 NADPH + 4alpha-methyl-5alpha-cholesta-8,14,24-trien-3beta-ol => 3 NADP + H+ + 4-methylzymosterol (rxn22208; gapfilling)
4-methylzymosterol => 24-dehydrolophenol (rxn22211; gapfilling)
H+ + 24-dehydrolophenol + Demethylated-methyl-acceptors <=> 5alpha-Cholesta-7,24-dien-3beta-ol + Methylated-methyl-acceptors (rxn22212; gapfilling)
NADH + O2 + 5alpha-Cholesta-7,24-dien-3beta-ol + FERRICYTOCHROME-B5 <=> H2O + NAD + 7-Dehydrodesmosterol + FERROCYTOCHROME-B5 (rxn22214; gapfilling)
UDP-N-acetylglucosamine + Protein-L-serines <=> UDP + H+ + Protein-N-acetyl-D-glucosamin-L-serine (rxn22215; gapfilling)
UDP-N-acetylglucosamine + Proteins-L-Threonines <=> UDP + H+ + Protein-N-acetyl-D-glucosamine-L-thr (rxn22216; gapfilling)
H2O + Protein-N-acetyl-D-glucosamine-L-thr <=> N-acetyl-alpha-D-glucosamine + Proteins-L-Threonines (rxn22217; gapfilling)
H2O + Protein-N-acetyl-D-glucosamin-L-serine <=> N-acetyl-alpha-D-glucosamine + Protein-L-serines (rxn22218; gapfilling)
S-Adenosyl-L-methionine + phenazine-1-carboxylic acid <=> S-Adenosyl-homocysteine + 5-methyl-phenazine-1-carboxylate (rxn22219; gapfilling)
NADH + O2 + H+ + 5-methyl-phenazine-1-carboxylate => H2O + NAD + CO2 + Pyocyanine (rxn22220; gapfilling)
Citronellyl-CoA + Acceptor <=> trans-Geranyl-CoA + Donor-H2 (rxn22229; gapfilling)
H2O + kdo2-lipid a <=> KDO + KDO-lipid A (rxn22230; gapfilling)
3 H2O + DsrC-persulfides <=> Sulfite + DsrC-sulfur-carrier-proteins (rxn22233; gapfilling)
DsrC-persulfides <=> H+ + H2S + DsrC-disulfide-form (rxn22234; gapfilling)
DsrC-disulfide-form <=> DsrC-sulfur-carrier-proteins (rxn22235; gapfilling)
NADH + O2 + H+ + 4alpha-hydroxymethyl,4beta,14alpha-dimethyl-9beta,19-cyclo-5alpha-ergost-24(241)-en-3beta-ol + FERRICYTOCHROME-B5 <=> 2 H2O + NAD + 4alpha-formyl,4beta,14alpha-dimethyl-9beta,19-cyclo-5alpha-ergost-24(241)-en-3beta-ol + FERROCYTOCHROME-B5 (rxn22236; gapfilling)
NADH + O2 + H+ + 24-Methylenecycloartanol + FERRICYTOCHROME-B5 <=> H2O + NAD + 4alpha-hydroxymethyl,4beta,14alpha-dimethyl-9beta,19-cyclo-5alpha-ergost-24(241)-en-3beta-ol + FERROCYTOCHROME-B5 (rxn22237; gapfilling)
NADH + O2 + 4alpha-formyl,4beta,14alpha-dimethyl-9beta,19-cyclo-5alpha-ergost-24(241)-en-3beta-ol + FERRICYTOCHROME-B5 <=> H2O + NAD + 4alpha-carboxy-4beta,14alpha-dimethyl-9beta,19-cyclo-5alpha-ergost-24(241)-en-3beta-ol + FERROCYTOCHROME-B5 (rxn22238; gapfilling)
NAD + 4alpha-carboxy-4beta,14alpha-dimethyl-9beta,19-cyclo-5alpha-ergost-24(241)-en-3beta-ol => NADH + CO2 + 3H,19H-cyclopropa[9,10]cyclopenta[a]phenanthrene (rxn22239; gapfilling)
NADPH + H+ + 3H,19H-cyclopropa[9,10]cyclopenta[a]phenanthrene <=> NADP + Cycloeucalenol (rxn22240; gapfilling)
NADH + O2 + H+ + 24-Methylene lophenol + FERRICYTOCHROME-B5 <=> H2O + NAD + 4alpha-hydroxymethyl-ergosta-7,24(241)-dien-3beta-ol + FERROCYTOCHROME-B5 (rxn22241; gapfilling)
NADH + O2 + H+ + 4alpha-hydroxymethyl-ergosta-7,24(241)-dien-3beta-ol + FERRICYTOCHROME-B5 <=> 2 H2O + NAD + 4alpha-formyl-ergosta-7,24(241)-dien-3beta-ol + FERROCYTOCHROME-B5 (rxn22242; gapfilling)
NADH + O2 + 4alpha-formyl-ergosta-7,24(241)-dien-3beta-ol + FERRICYTOCHROME-B5 <=> H2O + NAD + 4alpha-carboxy-ergosta-7,24(241)-dien-3beta-ol + FERROCYTOCHROME-B5 (rxn22243; gapfilling)
NAD + 4alpha-carboxy-ergosta-7,24(241)-dien-3beta-ol => NADH + CO2 + episterone (rxn22244; gapfilling)
NADPH + H+ + episterone <=> NADP + Episterol (rxn22245; gapfilling)
NADH + O2 + H+ + 24-Ethylidene lophenol + FERRICYTOCHROME-B5 <=> H2O + NAD + 4alpha-hydroxymethyl-stigmasta-7,24(241)-dien-3beta-ol + FERROCYTOCHROME-B5 (rxn22246; gapfilling)
NADH + O2 + H+ + 4alpha-hydroxymethyl-stigmasta-7,24(241)-dien-3beta-ol + FERRICYTOCHROME-B5 <=> 2 H2O + NAD + 4alpha-formyl-stigmasta-7,24(241)-dien-3beta-ol + FERROCYTOCHROME-B5 (rxn22247; gapfilling)
NADH + O2 + 4alpha-formyl-stigmasta-7,24(241)-dien-3beta-ol + FERRICYTOCHROME-B5 <=> H2O + NAD + 4alpha-carboxy-stigmasta-7,24(241)-dien-3beta-ol + FERROCYTOCHROME-B5 (rxn22248; gapfilling)
NAD + 4alpha-carboxy-stigmasta-7,24(241)-dien-3beta-ol => NADH + CO2 + 5alpha-stigmasta-7,Z-24(28)-dien-3-one (rxn22249; gapfilling)
NADPH + H+ + 5alpha-stigmasta-7,Z-24(28)-dien-3-one <=> NADP + avenasterol (rxn22250; gapfilling)
Thiols <=> Perthiols (rxn22251; gapfilling)
DsrEFH-Complexes + Perthiols <=> DsrEFH-Persulfides + Thiols (rxn22252; gapfilling)
DsrC-sulfur-carrier-proteins + DsrEFH-Persulfides <=> DsrC-persulfides + DsrEFH-Complexes (rxn22253; gapfilling)
3 H2O + DsrC-persulfides <=> 7 H+ + Sulfite + DsrC-disulfide-form (rxn22254; gapfilling)
Sulfate + 3 H+ + 2 e- <=> H2O + H2S2O3 (rxn22255; gapfilling)
NADH + O2 + 4alpha-formyl,4beta,14alpha-dimethyl-9beta,19-cyclo-5alpha-cholest-24-en-3beta-ol + FERRICYTOCHROME-B5 <=> H2O + NAD + 4alpha-carboxy,4beta,14alpha-dimethyl-9beta,19-cyclo-5alpha-cholest-24-en-3beta-ol + FERROCYTOCHROME-B5 (rxn22258; gapfilling)
NAD + 4alpha-carboxy,4beta,14alpha-dimethyl-9beta,19-cyclo-5alpha-cholest-24-en-3beta-ol => NADH + CO2 + 4alpha,14alpha-dimethyl-9beta,19-cyclo-5alpha-cholest-24-en-3-one (rxn22259; gapfilling)
H2S2O3 + 2 Cytochromes-C-Oxidized + SoxZY-Proteins <=> 2 Cytochromes-C-Reduced + SoxZY-Thiocysteine-Sulfate (rxn22260; gapfilling)
H2O + SoxZY-Thiocysteine-Sulfate <=> Sulfate + SoxZY-S-Thiocysteine (rxn22262; gapfilling)
3 H2O + 6 Cytochromes-C-Oxidized + SoxZY-S-Thiocysteine <=> 6 Cytochromes-C-Reduced + SoxZY-Thiocysteine-Sulfate (rxn22264; gapfilling)
H2O + SoxZY-Thiocysteine-Sulfate <=> Sulfate + SoxZY-Proteins (rxn22266; gapfilling)
SoxZY-S-Thiocysteine <=> SoxZY-Proteins (rxn22268; gapfilling)
NADH + O2 + H+ + 24-dehydrolophenol + FERRICYTOCHROME-B5 <=> H2O + NAD + 4alpha-hydroxymethyl-5alpha-cholesta-7,24-dien-3beta-ol + FERROCYTOCHROME-B5 (rxn22269; gapfilling)
NADH + O2 + H+ + 4alpha-hydroxymethyl-5alpha-cholesta-7,24-dien-3beta-ol + FERRICYTOCHROME-B5 <=> 2 H2O + NAD + 4alpha-formyl-5alpha-cholesta-7,24-dien-3beta-ol + FERROCYTOCHROME-B5 (rxn22270; gapfilling)
NADH + O2 + 4alpha-formyl-5alpha-cholesta-7,24-dien-3beta-ol + FERRICYTOCHROME-B5 <=> H2O + NAD + 4alpha-carboxy-5alpha-cholesta-7,24-dien-3beta-ol + FERROCYTOCHROME-B5 (rxn22271; gapfilling)
NAD + 4alpha-carboxy-5alpha-cholesta-7,24-dien-3beta-ol => NADH + CO2 + 5alpha-cholesta-7,24-dien-3-one (rxn22272; gapfilling)
Isopentenyldiphosphate + (2Z,6E)-Farnesyl diphosphate <=> PPi + Mono-trans-poly-cis-polyprenyl-PP (rxn22273; gapfilling)
Isopentenyldiphosphate + Farnesyldiphosphate <=> PPi + Di-trans-poly-cis-polyprenyl-PP (rxn22275; gapfilling)
Isopentenyldiphosphate + Neryl diphosphate => PPi + (2Z,6Z)-Farnesyl diphosphate (rxn22282; gapfilling)
Lycopene + Acceptor <=> 3,4-Dehydrolycopene + Donor-H2 (rxn22283; gapfilling)
H2O + 5 NADPH + Acetyl-CoA + 3 H+ + 9 Malonyl-CoA => 5 NADP + 10 CoA + 9 CO2 + 3,5,7,9,11,13,15,17,19-nonaoxoicosanoate (rxn22284; gapfilling)
3 H+ + 3,5,7,9,11,13,15,17,19-nonaoxoicosanoate => 3 H2O + CO2 + UWM6 (rxn22286; gapfilling)
O2 + UWM6 => 2 H2O + Rabelomycin (rxn22287; gapfilling)
O2 + H+ + 8-methyltetraphene-1,5,6,11,12-pentol <=> H2O2 + Dehydrorabelomycin (rxn22291; gapfilling)
O2 + Dehydrorabelomycin => H+ + 3-(2-formyl-6-hydroxy-4-methylphenyl)-8-hydroxy-1,4-dioxonaphthalene-2-carboxylate (rxn22292; gapfilling)
L-Isoleucine + 3-(2-formyl-6-hydroxy-4-methylphenyl)-8-hydroxy-1,4-dioxonaphthalene-2-carboxylate <=> H2O + CO2 + H+ + Jadomycin A (rxn22293; gapfilling)
Glucose-1-phosphate + Nucleoside-Triphosphates <=> PPi + NDP-alpha-D-glucoses (rxn22294; gapfilling)
NDP-alpha-D-glucoses <=> H2O + NDP-4-dehydro-6-deoxy-D-glucose (rxn22295; gapfilling)
H2O + H+ + NAD-P-OR-NOP + NDP-4-dehydro-26-dideoxy-D-glucose <=> NADH-P-OR-NOP + NDP-4-dehydro-6-deoxy-D-glucose (rxn22296; gapfilling)
Jadomycin A + NDP-L-digitoxose <=> Jadomycin B + Nucleoside-Diphosphates (rxn22300; gapfilling)
3,4-Dehydrolycopene => apo-4'-lycopenal (rxn22301; gapfilling)
H2O + apo-4'-lycopenal + NAD-P-OR-NOP <=> NADPH + H+ + apo-4'-lycopenoate (rxn22302; gapfilling)
apo-4'-lycopenoate => Neurosporaxanthin (rxn22304; gapfilling)
ATP + 1,2-dihydroxyethylphosphonate => ADP + H+ + 1-hydroxy-2-phosphorylethylphosphonate (rxn22309; gapfilling)
O2 + 2-Oxoglutarate + 2-Hydroxyethylphosphonate => CO2 + Succinate + 1,2-dihydroxyethylphosphonate (rxn22310; gapfilling)
2-Oxoglutarate + 1-amino-2-phosphorylethylphosphonate <=> L-Glutamate + H+ + 1-keto-2-phosphorylethylphosphonate (rxn22312; gapfilling)
1-amino-2-phosphorylethylphosphonate + Charged-LEU-tRNAs <=> Phosphate + H+ + [1-(2-amino-4-methylpentanamido)ethenyl]phosphonate + LEU-tRNAs (rxn22313; gapfilling)
H+ + [1-(2-amino-4-methylpentanamido)ethenyl]phosphonate + Charged-GLY-tRNAs <=> desmethyl dehydrophos + GLY-tRNAs (rxn22314; gapfilling)
S-Adenosyl-L-methionine + desmethyl dehydrophos => S-Adenosyl-homocysteine + H+ + A53868 (rxn22315; gapfilling)
APS + Red-Thioredoxin => AMP + H+ + Sulfite + Ox-Thioredoxin (rxn22316; gapfilling)
2 Acceptor + (1R)-1,2,10,10a-tetrahydrophenazine-1-carboxylate <=> phenazine-1-carboxylic acid + 2 Donor-H2 (rxn22317; gapfilling)
O2 + H+ + (1R,6R)-1,2,5,5a,6,7-hexahydrophenazine-1,6-dicarboxylate => CO2 + H2O2 + (1R)-1,2,10,10a-tetrahydrophenazine-1-carboxylate (rxn22318; gapfilling)
benzylglucosinolate aglycone <=> Sulfate + S + Benzyl cyanide (rxn22321; gapfilling)
benzylglucosinolate aglycone => Sulfate + Benzyl thiocyanate (rxn22322; gapfilling)
benzylglucosinolate aglycone <=> Sulfate + Benzyl isothiocyanate (rxn22323; gapfilling)
GDP-mannose + 2-O-(alpha-D-Glucopyranosyl)-3-phospho-D-glycerate <=> GDP + H+ + 2-[2-O-(alpha-D-mannopyranosyl)-alpha-D-glucopyranosyl]-3-phospho-D-glycerate (rxn22324; gapfilling)
2-amino-3-[4-(4-hydroxy-3-iodophenoxy)-3-iodophenyl]propanoic acid + Donor-H2 <=> H+ + I- + Acceptor + 3-monoiodo-L-thyronine (rxn22325; gapfilling)
3-monoiodo-L-thyronine + Donor-H2 <=> H+ + I- + Acceptor + 4-(4-hydroxyphenoxy)-L-phenylalanine (rxn22326; gapfilling)
2-amino-3-[4-(4-hydroxy-3-iodophenoxy)-3-iodophenyl]propanoic acid + Donor-H2 <=> H+ + I- + Acceptor + 3'-T1 (rxn22328; gapfilling)
3'-T1 + Donor-H2 <=> H+ + I- + Acceptor + 4-(4-hydroxyphenoxy)-L-phenylalanine (rxn22330; gapfilling)
T3 + Donor-H2 <=> H+ + I- + Acceptor + 3,5-diiodo-L-thyronine (rxn22331; gapfilling)
3,5-diiodo-L-thyronine + Donor-H2 <=> H+ + I- + Acceptor + 3-monoiodo-L-thyronine (rxn22332; gapfilling)
3',5'-diiodo-L-thyronine + Donor-H2 <=> H+ + I- + Acceptor + 3'-T1 (rxn22336; gapfilling)
3-Phosphoglycerate + GDP-glucose <=> GDP + H+ + 2-O-(alpha-D-Glucopyranosyl)-3-phospho-D-glycerate (rxn22339; gapfilling)
H2O + 2-[2-O-(alpha-D-mannopyranosyl)-alpha-D-glucopyranosyl]-3-phospho-D-glycerate <=> Phosphate + 2-[2-O-(alpha-D-mannopyranosyl)-alpha-D-glucopyranosyl]-D-glycerate (rxn22340; gapfilling)
GDP-mannose + 2-O-(alpha-D-Glucopyranosyl)-D-glycerate <=> GDP + H+ + 2-[2-O-(alpha-D-mannopyranosyl)-alpha-D-glucopyranosyl]-D-glycerate (rxn22341; gapfilling)
3-Phosphoglycerate + UDP-GLUCOSE <=> UDP + H+ + 2-O-(alpha-D-Glucopyranosyl)-3-phospho-D-glycerate (rxn22342; gapfilling)
ATP + UDP-N-acetylmuramoyl-L-alanyl-D-glutamate + D-Lysine => ADP + Phosphate + H+ + UDP-N-acetylmuramoyl-L-alanyl-gamma-D-glutamyl-D-lysine (rxn22343; gapfilling)
3,3',5-triiodothyronamine + Donor-H2 <=> H+ + I- + Acceptor + 3,3'-T2AM (rxn22347; gapfilling)
3,3'-T2AM + Donor-H2 <=> H+ + I- + Acceptor + 3-iodothyronamine (rxn22351; gapfilling)
3,3'-T2AM + Donor-H2 <=> H+ + I- + Acceptor + 3'-iodothyronamine (rxn22352; gapfilling)
3-iodothyronamine + Donor-H2 <=> H+ + I- + Acceptor + T0AM (rxn22354; gapfilling)
3'-iodothyronamine + Donor-H2 <=> H+ + I- + Acceptor + T0AM (rxn22356; gapfilling)
3,3',5-triiodothyronamine + Donor-H2 <=> H+ + I- + Acceptor + 3,5-T2AM (rxn22357; gapfilling)
3,5-T2AM + Donor-H2 <=> H+ + I- + Acceptor + 3-iodothyronamine (rxn22358; gapfilling)
3',5'-T2AM + Donor-H2 <=> H+ + I- + Acceptor + 3'-iodothyronamine (rxn22362; gapfilling)
H2O + ADP-ribose 1'',2''-phosphate => H+ + ADP ribose 1''-phosphate (rxn22364; gapfilling)
ATP + Pre-tRNA-3-prime-half-molecules + Pre-tRNA-5-prime-half-molecules <=> PPi + AMP + 2-phospho-ligated-tRNA (rxn22366; gapfilling)
3-Indoleacetaldoxime <=> (Z)-3-indoleacetaldoxime (rxn22370; gapfilling)
(Z)-Phenylacetaldehyde oxime => N-Benzylformamide (rxn22371; gapfilling)
Fe+2 + Oxidized-Rusticyanins <=> Fe+3 + Reduced-Rusticyanins (rxn22373; gapfilling)
Cytochromes-C552-Ox + Reduced-Rusticyanins <=> Cytochromes-C552-Red + Oxidized-Rusticyanins (rxn22374; gapfilling)
Oxalate + Oxidized-ferredoxins => 2 CO2 + Reduced-ferredoxins (rxn22375; gapfilling)
L-xylo-3-hexulose + Donor-H2 <=> Sorbitol + Acceptor (rxn22378; gapfilling)
L-xylo-3-hexulose + Donor-H2 <=> 2 H+ + L-Sorbose + Acceptor (rxn22380; gapfilling)
Squalene 2,3-oxide => multiflorenol (rxn22389; gapfilling)
tRNAs-containing-epoxy-quenosine <=> tRNAs-with-queuosine (rxn22390; gapfilling)
H+ + 2,5-diketo-D-gluconate + NADH-P-OR-NOP <=> L-Sorbosonate + NAD-P-OR-NOP (rxn22391; gapfilling)
H+ + L-Sorbosonate + NADH-P-OR-NOP <=> L-Idonate + NAD-P-OR-NOP (rxn22393; gapfilling)